Coenzyme A biosynthesis in Arthrobacter sp. (strain FB24)

Class: Cofactor biosynthesis

Sub-pathway: CoA from (R)-pantothenate
Step 4 of 5: Phosphopantetheine adenylyltransferase, gene coaD (Arth_2504), UniProt A0JXW3, EC 2.7.7.3
  (R)-4'-phosphopantetheine + ATP + H(+) = 3'-dephospho-CoA + diphosphate [RHEA:19801]
  Cofactors: Mg(2+)
  Location: Cytoplasm
  Function: Reversibly transfers an adenylyl group from ATP to 4'-phosphopantetheine, yielding dephospho-CoA (dPCoA) and pyrophosphate.
  Evidence for the pathway: by sequence model
